Pathway figure: Comparative functional analysis of human medium-chain dehydrogenases, short-chain dehydrogenases/reductases and aldo-keto reductases with retinoids
Paper: Comparative functional analysis of human medium-chain dehydrogenases, short-chain dehydrogenases/reductases and aldo-keto reductases with retinoids. Oriol Gallego, et al. Biochem J. 2006 Oct 1;399(Pt 1):101-109. PMC1570161, S1

Caption: Levels of CRBPI, LRAT and oxidoreductases influence the retinoid flow either towards the storage pathway or towards retinoic acid synthesis. REH, retinyl ester hydrolase; ALDH, aldehyde dehydrogenase; CYP, cytochrome P450.
